An enzyme

Reaction:
glycine + [glycine-cleavage complex H protein]-N6-lipoyl-L-lysine = [glycine-cleavage complex H protein]-S-aminomethyl-N6-dihydrolipoyl-L-lysine + CO2

Reactions in KEGG:
Glycine + Lipoylprotein <=> [Protein]-S8-aminomethyldihydrolipoyllysine + CO2 (R03425)

Substrates:
glycine; [glycine-cleavage complex H protein]-N6-lipoyl-L-lysine

Products:
[glycine-cleavage complex H protein]-S-aminomethyl-N6-dihydrolipoyl-L-lysine; CO2

Pathways:
Glycine, serine and threonine metabolism (map00260)
Lipoic acid metabolism (map00785)
Metabolic pathways (map01100)
Biosynthesis of secondary metabolites (map01110)

The enzyme described above: glycine dehydrogenase (aminomethyl-transferring)
EC 1.4.4.2
Class: Oxidoreductases > Acting on the CH-NH2 group of donors > With a disulfide as acceptor
Systematic name: glycine:H-protein-lipoyllysine oxidoreductase (decarboxylating, acceptor-amino-methylating)
Also called: P-protein; glycine decarboxylase; glycine-cleavage complex; glycine:lipoylprotein oxidoreductase (decarboxylating and acceptor-aminomethylating); protein P1; glycine dehydrogenase (decarboxylating); glycine cleavage system P-protein; glycine-cleavage complex P-protein

Comment:
A pyridoxal-phosphate protein. A component of the glycine cleavage system, which is composed of four components that only loosely associate: the P protein (EC 1.4.4.2), the T protein (EC 2.1.2.10, aminomethyltransferase), the L protein (EC 1.8.1.4, dihydrolipoyl dehydrogenase) and the lipoyl-bearing H protein [3]. Previously known as glycine synthase.

Orthologs:
glycine cleavage system P protein (glycine dehydrogenase) subunit 2 (gcvPB, K00283)
glycine cleavage system P protein (glycine dehydrogenase) (GLDC, gcvP, K00281): human GLDC; budding yeast GCV2; Arabidopsis GLDP2, GLDP1; E. coli gcvP
glycine cleavage system P protein (glycine dehydrogenase) subunit 1 (gcvPA, K00282)

History:
EC 1.4.4.2 created 1984, modified 2003, modified 2006, modified 2013
